Reaction: beta-D-apiofuranosyl-(1->6)-D-glucose (MNXM1106905) + chavicol (MNXM16657) = furcatin (MNXM54036) + H2O (WATER)
Mass and charge balanced.
Compounds:
- beta-D-apiofuranosyl-(1->6)-D-glucose (MNXM1106905; metacycM:CPD-9004), C11H20O10, charge 0, SMILES OC[C@@]1(O)CO[C@@H](OC[C@H]2O[C@@H](O)[C@H](O)[C@@H](O)[C@@H]2O)[C@@H]1O
- chavicol (MNXM16657; chebi:50158), C9H10O, charge 0, SMILES C=CCC1=CC=C(O)C=C1
- furcatin (MNXM54036; chebi:5196), C20H28O10, charge 0, SMILES C=CCC1=CC=C(O[C@@H]2O[C@H](CO[C@@H]3OC[C@](O)(CO)[C@H]3O)[C@@H](O)[C@H](O)[C@H]2O)C=C1
- H2O (WATER; mnx:WATER), H2O, charge 0, SMILES [H]O[H]

The same reaction in each source database:
- MetaCyc: furcatin + H2O => chavicol + beta-D-apiofuranosyl-(1->6)-D-glucose
- ModelSEED: H2O + Furcatin = Chavicol + beta-D-apiofuranosyl-(1->6)-D-glucose

Names: beta-apiosyl-beta-glucosidase
EC numbers: 3.2.1.161 (beta-apiosyl-beta-glucosidase)
Source identifiers: MetaCyc RXN-13672, ModelSEED rxn44537
MetaNetX MNXR191563
